Organisms with evidence: Bacillus subtilis subsp. subtilis str. 168, Escherichia coli str. K-12 substr. MG1655, Staphylococcus aureus, Bacillus spizizenii str. W23, Escherichia coli, Escherichia coli O157:H7, Escherichia coli O127:B8
Source: MetaCyc
The source copy stores no step order; order and directions below are inferred from shared metabolites.

Reaction steps:
1. UDP-N-acetyl-α-D-glucosamine + di-trans,octa-cis-undecaprenyl phosphate => N-acetyl-α-D-glucosaminyldiphospho-ditrans,octacis-undecaprenol + UMP (EC 2.7.8.33)
   enzyme: UDP-N-acetylglucosamine—undecaprenyl-phosphate N-acetylglucosaminephosphotransferase [Bacillus subtilis], encoded by tagO (BSU35530); inhibited by a tunicamycin; located in plasma membrane (sensu Gram-positive Bacteria)
   enzyme: UDP-N-acetylglucosamine—undecaprenyl-phosphate N-acetylglucosaminephosphotransferase [Escherichia coli], encoded by rfe (b3784); cofactors: Mg2+; activated by CHAPS; inhibited by a tunicamycin; located in inner membrane (sensu Gram-negative Bacteria), cell wall (sensu Gram-negative Bacteria)
   enzyme: UDP-N-acetylglucosamine—undecaprenyl-phosphate N-acetylglucosaminephosphotransferase [Staphylococcus aureus], encoded by tarO (X5EH87); inhibited by a tunicamycin
   enzyme: undecaprenyl-phosphate N-acetylglucosaminyl 1-phosphate transferase [Bacillus subtilis], encoded by tarO (Q3V4K4); inhibited by a tunicamycin
   enzyme: UDP-N-acetylglucosamine—undecaprenyl-phosphate N-acetylglucosaminephosphotransferase, gene not recorded
   enzyme: UDP-N-acetylglucosamine-undecaprenyl-phosphate N-acetylglucosaminephosphotransferase [Escherichia coli], encoded by wecA
2. N-acetyl-α-D-glucosaminyldiphospho-ditrans,octacis-undecaprenol => N-acetyl-α-D-galactosaminyldiphospho-ditrans,octacis-undecaprenol (EC 5.1.3.26)
   enzyme: N-acetyl-α-D-glucosaminyl-diphospho-ditrans,octacis-undecaprenol 4-epimerase [Escherichia coli], encoded by gnu (Q4KXC7), gnu (Z3206)
3. UDP-N-acetyl-α-D-galactosamine + N-acetyl-α-D-galactosaminyldiphospho-ditrans,octacis-undecaprenol => N-acetyl-α-D-galactosaminyl-(1→3)-N-acetyl-α-D-galactosaminyldiphospho-ditrans,octacis-undecaprenol + UDP + H+ (EC 2.4.1.306)
   enzyme: UDP-GalNAc:α-D-GalNAc-diphosphoundecaprenol α-1,3-N-acetylgalactosaminyltransferase [Escherichia coli], encoded by wbnH (P0DMP6); located in cytosol
4. UDP-α-D-galactose + N-acetyl-α-D-galactosaminyl-(1→3)-N-acetyl-α-D-galactosaminyldiphospho-ditrans,octacis-undecaprenol => β-D-galactosyl-(1→3)-N-acetyl-α-D-galactosaminyl-(1→3)-N-acetyl-α-D-galactosaminyldiphospho-ditrans,octacis-undecaprenol + UDP + H+ (EC 2.4.1.122)
   enzyme: UDP-Gal:α-D-GalNAc-1,3-α-D-GalNAc-diphosphoundecaprenol β-1,3-galactosyltransferase [Escherichia coli], encoded by wbnJ (Q4KXC9); cofactors: Mn2+
5. GDP-β-L-fucose + β-D-galactosyl-(1→3)-N-acetyl-α-D-galactosaminyl-(1→3)-N-acetyl-α-D-galactosaminyldiphospho-ditrans,octacis-undecaprenol => α-L-fucosyl-(1→2)-β-D-galactosyl-(1→3)-N-acetyl-α-D-galactosaminyl-(1→3)-N-acetyl-α-D-galactosaminyldiphospho-ditrans,octacis-undecaprenol + GDP + H+ (EC 2.4.1.308)
   enzyme: GDP-Fuc:β-D-Gal-1,3-α-D-GalNAc-R α-1,2-fucosyltransferase [Escherichia coli], encoded by wbnK (Q58YV9); cofactors: Mn2+
   enzyme: type 3 precursor disaccharide α-(1,2)-fucosyltransferase [Escherichia coli O127:B8], encoded by wbiQ (Q5J7C6); located in inner membrane (sensu Gram-negative Bacteria)
6. α-L-fucosyl-(1→2)-β-D-galactosyl-(1→3)-N-acetyl-α-D-galactosaminyl-(1→3)-N-acetyl-α-D-galactosaminyldiphospho-ditrans,octacis-undecaprenol + 2 acetyl-CoA => 3,4-diacetyl-alpha-L-Fuc-(1->2)-beta-D-Gal-(1->3)-alpha-D-GalNAc-(1->3)-alpha-D-GalNAc-PP-Und + 2 coenzyme A (EC 2.3.1.-)
   enzyme: acetyl-CoA:alpha-L-Fuc-(1,2)-beta-D-Gal-(1,3)-alpha-D-GalNAc-(1,3)-alpha-D-GalNAc-PP-Und 3/4-OIVacetyltransferase, gene not recorded
7. 3,4-diacetyl-alpha-L-Fuc-(1->2)-beta-D-Gal-(1->3)-alpha-D-GalNAc-(1->3)-alpha-D-GalNAc-PP-Und + H+ [out] => 3,4-diacetyl-alpha-L-Fuc-(1->2)-beta-D-Gal-(1->3)-alpha-D-GalNAc-(1->3)-alpha-D-GalNAc-PP-Und [out] + H+
   enzyme: Escherichia coli O:127 antigen repeat unit flippase, gene not recorded
8. 2 3,4-diacetyl-alpha-L-Fuc-(1->2)-beta-D-Gal-(1->3)-alpha-D-GalNAc-(1->3)-alpha-D-GalNAc-PP-Und => Escherichia coli serotype O:127 O antigen + di-trans,octa-cis-undecaprenyl diphosphate + H+ (EC 2.4.99.-)
   enzyme: Escherichia coli O:127 antigen polymerase, gene not recorded
   follows step 6

Genes (9): tagO, rfe, tarO, wecA, gnu, wbnH, wbnJ, wbnK, wbiQ

The pathway described above is: Escherichia coli serotype O:127 O antigen biosynthesis

Identifier: PWY-8231
Pathway class: O-Antigen Biosynthesis
Expected taxonomic range: Gammaproteobacteria
